MNXR199235: hydroxypropionate-hydroxybutylate cycle

Reaction: 2 hydrogencarbonate + 2 H(+) + 4 ATP + CoA + 5 NADPH + NAD(+) = NADH + acetyl-CoA + 2 diphosphate + 2 ADP + 5 NADP(+) + 2 AMP + 2 phosphate + H2O
Mass and charge balanced.
Compounds:
- hydrogencarbonate (MNXM1094693; chebi:17544), CHO3, charge -1, SMILES [H]OC(=O)[O-]
- H(+) (MNXM1; mnx:PROTON), H, charge 1, SMILES [H+]
- ATP (MNXM3; chebi:30616), C10H12N5O13P3, charge -4, SMILES NC1=NC=NC2=C1N=CN2[C@@H]1O[C@H](COP(=O)([O-])OP(=O)([O-])OP(=O)([O-])[O-])[C@@H](O)[C@H]1O
- CoA (MNXM727276; chebi:57287), C21H32N7O16P3S, charge -4, SMILES CC(C)(COP(=O)([O-])OP(=O)([O-])OC[C@H]1O[C@@H](N2C=NC3=C2N=CN=C3N)[C@H](O)[C@@H]1OP(=O)([O-])[O-])[C@@H](O)C(=O)NCCC(=O)NCCS
- NADPH (MNXM738702; chebi:57783), C21H26N7O17P3, charge -4, SMILES NC(=O)C1=CN([C@@H]2O[C@H](COP(=O)([O-])OP(=O)([O-])OC[C@H]3O[C@@H](N4C=NC5=C4N=CN=C5N)[C@H](OP(=O)([O-])[O-])[C@@H]3O)[C@@H](O)[C@H]2O)C=CC1
- NAD(+) (MNXM8; chebi:57540), C21H26N7O14P2, charge -1, SMILES NC(=O)C1=CC=C[N+]([C@@H]2O[C@H](COP(=O)([O-])OP(=O)([O-])OC[C@H]3O[C@@H](N4C=NC5=C4N=CN=C5N)[C@H](O)[C@@H]3O)[C@@H](O)[C@H]2O)=C1
- NADH (MNXM10; chebi:57945), C21H27N7O14P2, charge -2, SMILES NC(=O)C1=CN([C@@H]2O[C@H](COP(=O)([O-])OP(=O)([O-])OC[C@H]3O[C@@H](N4C=NC5=C4N=CN=C5N)[C@H](O)[C@@H]3O)[C@@H](O)[C@H]2O)C=CC1
- acetyl-CoA (MNXM1104266; chebi:57288), C23H34N7O17P3S, charge -4, SMILES CC(=O)SCCNC(=O)CCNC(=O)[C@H](O)C(C)(C)COP(=O)([O-])OP(=O)([O-])OC[C@H]1O[C@@H](N2C=NC3=C2N=CN=C3N)[C@H](O)[C@@H]1OP(=O)([O-])[O-]
- diphosphate (MNXM11; chebi:33019), HO7P2, charge -3, SMILES [H]OP(=O)([O-])OP(=O)([O-])[O-]
- ADP (MNXM40333; chebi:456216), C10H12N5O10P2, charge -3, SMILES NC1=NC=NC2=C1N=CN2[C@@H]1O[C@H](COP(=O)([O-])OP(=O)([O-])[O-])[C@@H](O)[C@H]1O
- NADP(+) (MNXM5; chebi:58349), C21H25N7O17P3, charge -3, SMILES NC(=O)C1=CC=C[N+]([C@@H]2O[C@H](COP(=O)([O-])OP(=O)([O-])OC[C@H]3O[C@@H](N4C=NC5=C4N=CN=C5N)[C@H](OP(=O)([O-])[O-])[C@@H]3O)[C@@H](O)[C@H]2O)=C1
- AMP (MNXM728294; chebi:456215), C10H12N5O7P, charge -2, SMILES NC1=NC=NC2=C1N=CN2[C@@H]1O[C@H](COP(=O)([O-])[O-])[C@@H](O)[C@H]1O
- phosphate (MNXM9; chebi:43474), HO4P, charge -2, SMILES [H]OP(=O)([O-])[O-]
- H2O (WATER; mnx:WATER), H2O, charge 0, SMILES [H]O[H]

The same reaction in each source database:
- KEGG R13211 (hydroxypropionate-hydroxybutylate cycle): 4 ATP + 5 NADPH + 2 HCO3- + CoA + NAD+ + 4 H+ <=> 2 ADP + 2 AMP + 5 NADP+ + Acetyl-CoA + 2 Orthophosphate + 2 Diphosphate + NADH + H2O
